# pericentriolar material 1 protein
KEGG ortholog K16537
Symbol: PCM1

Functional classification
- KEGG Orthology (KO) > Brite Hierarchies > Protein families: genetic information processing > Chromosome and associated proteins
- KEGG Orthology (KO) > Brite Hierarchies > Protein families: signaling and cellular processes > Cilium and associated proteins
- Chromosome and associated proteins > Eukaryotic type > Centrosome formation proteins > Pericentriolar materials (PCM) > Centriolar satellite
- Cilium and associated proteins > Primary cilia and associated proteins > Other primary cilia associated proteins

Genes in model organisms
- Homo sapiens (human): PCM1
- Mus musculus (house mouse): Pcm1
- Rattus norvegicus (rat): Pcm1
- Danio rerio (zebrafish): pcm1

References
- Kim J et al. CEP290 interacts with the centriolar satellite component PCM-1 and is required for Rab8 localization to the primary cilium. Hum Mol Genet 17:3796-805 (2008) doi:10.1093/hmg/ddn277
- Dammermann A and Merdes A. Assembly of centrosomal proteins and microtubule organization depends on PCM-1. J Cell Biol 159:255-66 (2002) doi:10.1083/jcb.200204023
